MNXR149269: R05670

Reaction: 3'-dehydro-AMP (MNXM6077) = 3'-Amino-3'-deoxy-AMP (MNXM734789)
Not balanced or not checked.
Compounds:
- 3'-dehydro-AMP (MNXM6077; chebi:28722), C10H12N5O7P, charge 0, SMILES NC1=NC=NC2=C1N=CN2[C@@H]1O[C@H](COP(=O)(O)O)C(=O)[C@H]1O
- 3'-Amino-3'-deoxy-AMP (MNXM734789; keggC:C07026), C10H15N6O6P, charge 0, SMILES NC1=NC=NC2=C1N=CN2[C@@H]1O[C@H](COP(=O)(O)O)[C@@H](N)[C@H]1O
EC numbers: 2.-.-.-

The same reaction in each source database:
- KEGG R05670: 3'-Keto-3'-deoxy-AMP <=> 3'-Amino-3'-deoxy-AMP
- ModelSEED rxn03940 (R05670): 3'-Keto-3'-deoxy-AMP = 3'-Amino-3'-deoxy-AMP
